Organism: Exiguobacterium sp. (strain ATCC BAA-1283 / AT1b)

Sub-pathway: heme A from heme O
Step 1 of 1: Heme A synthase, gene ctaA (EAT1b_2807), UniProt C4L5D6, EC 1.17.99.9
  Fe(II)-heme o + 2 A + H2O => Fe(II)-heme a + 2 AH2 [RHEA:63388]
  Cofactors: heme b
  Location: Cell membrane; Multi-pass membrane protein
  Function: Catalyzes the conversion of heme O to heme A by two successive hydroxylations of the methyl group at C8. The first hydroxylation forms heme I, the second hydroxylation results in an unstable dihydroxymethyl group, which spontaneously dehydrates, resulting in the formyl group of heme A.
  Evidence for the pathway: by sequence model

Pathway: heme A biosynthesis (porphyrin-containing compound metabolism) in Exiguobacterium sp. (strain ATCC BAA-1283 / AT1b).
